Pathway figure: TNF receptor-associated factor 6 (TRAF6) plays crucial roles in multiple biological systems through polyubiquitination-mediated NFKB activation
Paper: TNF receptor-associated factor 6 (TRAF6) plays crucial roles in multiple biological systems through polyubiquitination-mediated NF-κB activation. Mizuki YAMAMOTO, et al. Proc Jpn Acad Ser B Phys Biol Sci. 2021 Apr 9;97(4):145-160. PMC8062261, F12
Text mining of the figure suggests these Homo sapiens genes: TRAF6, SHARPIN, MYD88, IRAK4, IRAK1, COIL
Text mining of the figure suggests these Mus musculus genes: Traf6, Sharpin, Myd88, Irak4, Irak1, Coil

Caption: A model illustrating TRAF6-mediated IL-1 receptor signaling. In this model, IL-1R signaling consists of two mechanistically and temporally distinct pathways: the RING pathway and the Zinc pathway. The RING pathway transduces signals by the TRAF6/MEKK3/TAK1 complex. The binding of TAB2/3 to the K63-Ub chain conjugated to TRAF6, and the binding of MEKK3 or its associated protein (designated as X) to the K63-Ub chain conjugated to TAK1 is likely to stabilize the signaling complex. In addition, NEMO binding to the K63-Ub chain conjugated to TRAF6 or IRAK1 results in recruitment of the IKK complex to the signaling complex. TRAF6 catalyzes these polyubiquitin reactions. Such ubiquitin chain mediated protein complex formation may trigger the MEKK3-TAK1-IKK kinase cascade, thereby leading to NF-κB activation. The Zinc pathway is independent of TAK1 but dependent on MEKK3, and the pathway is preceded by the RING pathway during the first hour after stimulation with IL-1. Cooperation of the two distinct pathways is required to produce sufficient amounts of inflammatory cytokines. The M1-Ub chain conjugated to NEMO is also involved in IKK activation.
